Cnn2 (MGI:MGI:105093)
Organism: Mus musculus
Type: Gene Ontology causal activity model

Annotated activities:
- Cnn2 acts causally upstream of or within hemopoiesis [mutant phenotype: PMID 18617524]
- Cnn2 acts causally upstream of or within negative regulation of phagocytosis [mutant phenotype: PMID 18617524]
- Cnn2 acts causally upstream of or within regulation of cell population proliferation [mutant phenotype: PMID 18617524]
- Cnn2 acts causally upstream of or within negative regulation of cell migration [mutant phenotype: PMID 18617524]
- Cnn2 acts causally upstream of or within wound healing [mutant phenotype: PMID 18617524]
- Cnn2 acts causally upstream of or within positive regulation of gene expression (input Tpm4) [mutant phenotype: PMID 18617524]
- Cnn2 acts causally upstream of or within cellular response to mechanical stimulus [sequence orthology: PMID 16236705]
- Cnn2 acts causally upstream of or within regulation of actin filament-based process [sequence orthology: PMID 16236705]
- Cnn2 acts causally upstream of or within positive regulation of gene expression (input Tpm3) [mutant phenotype: PMID 18617524]
Other statements:
- Cnn2 (located in stress fiber) [sequence orthology: PMID 16236705]